Drug: Esculoside (JAN)
KEGG drug D04697
Also called: Esculin

[Properties]
  Formula: (C15H16O9)2. H2O
  Exact mass: 698.1694
  Mol weight: 698.58

[Efficacy]
  Vascular protectant

[Comment]
  Component of Proctosedyl (TN)
  Coumarin glucoside
  Product (mixture): D04699<JP>

[Cross-references]
  PubChem: 17398141
  LigandBox: D04697
